DUSP19: innate immunity interactions
Curated in InnateDB. Organism: Homo sapiens.

- ALAS1 interacts with DUSP19 (physical association). two hybrid, PMID 21516116; two hybrid, PMID 25416956